1-octadec-9-enoyl-sn-glycerol 3-phosphate (cpd30087) in ModelSEED biochemistry

Formed in:
- Glycerol-3-phosphate + Oleoyl-CoA <=> CoA + 1-octadec-9-enoyl-sn-glycerol 3-phosphate (rxn34961)
- Glycerol-3-phosphate + cis-octadec-9-enoyl-[acyl-carrier protein] ((9Z)-n-C18:1) <=> ACP + 1-octadec-9-enoyl-sn-glycerol 3-phosphate (rxn34962)
- 1,2-Diacyl-sn-glycerol (1-hexadecanoyl,2-(11Z)-octadecenoyl, 16:0/18:1(11Z)) + 1-(9Z)-octadecenoyl,2-hexadecanoyl-sn-glycerol 3-phosphate <=> 1-octadec-9-enoyl-sn-glycerol 3-phosphate + Triacylglycerol (16:0/18:1(11Z)/16:0) (rxn35022)
- 1,2-Diacyl-sn-glycerol (1-hexadecanoyl,2-(11Z)-octadecenoyl, 16:0/18:1(11Z)) + 1-(9Z)-octadecenoyl,2-(11Z)-octadecenoyl-sn-glycerol 3-phosphate <=> 1-octadec-9-enoyl-sn-glycerol 3-phosphate + Triacylglycerol (16:0/18:1(11Z)/18:1(11Z)) (rxn35025)
- 1,2-Diacyl-sn-glycerol (1-hexadecanoyl,2-(11Z)-octadecenoyl, 16:0/18:1(11Z)) + 1,2-di-(9Z)-octadecenoyl-sn-glycerol 3-phosphate <=> 1-octadec-9-enoyl-sn-glycerol 3-phosphate + Triacylglycerol (16:0/18:1(11Z)/18:1(9Z)) (rxn35029)
- 1,2-Diacyl-sn-glycerol (1-hexadecanoyl,2-(9Z)-octadecenoyl, 16:0/18:1(9Z)) + 1-(9Z)-octadecenoyl,2-hexadecanoyl-sn-glycerol 3-phosphate <=> 1-octadec-9-enoyl-sn-glycerol 3-phosphate + Triacylglycerol (16:0/18:1(9Z)/16:0) (rxn35031)
- 1,2-Diacyl-sn-glycerol (1-hexadecanoyl,2-(9Z)-octadecenoyl, 16:0/18:1(9Z)) + 1-(9Z)-octadecenoyl,2-(11Z)-octadecenoyl-sn-glycerol 3-phosphate <=> 1-octadec-9-enoyl-sn-glycerol 3-phosphate + Triacylglycerol (16:0/18:1(9Z)/18:1(11Z)) (rxn35034)
- 1,2-Diacyl-sn-glycerol (1-hexadecanoyl,2-(9Z)-octadecenoyl, 16:0/18:1(9Z)) + 1,2-di-(9Z)-octadecenoyl-sn-glycerol 3-phosphate <=> 1-octadec-9-enoyl-sn-glycerol 3-phosphate + Triacylglycerol (16:0/18:1(9Z)/18:1(9Z)) (rxn35038)
- 1,2-Diacyl-sn-glycerol (1-octadecanoyl,2-(9Z)-octadecenoyl, 18:0/18:1(9Z)) + 1-(9Z)-octadecenoyl,2-hexadecanoyl-sn-glycerol 3-phosphate <=> 1-octadec-9-enoyl-sn-glycerol 3-phosphate + Triacylglycerol (18:0/18:1(9Z)/16:0) (rxn35040)
- 1,2-Diacyl-sn-glycerol (1-octadecanoyl,2-(9Z)-octadecenoyl, 18:0/18:1(9Z)) + 1-(9Z)-octadecenoyl,2-(11Z)-octadecenoyl-sn-glycerol 3-phosphate <=> 1-octadec-9-enoyl-sn-glycerol 3-phosphate + Triacylglycerol (18:0/18:1(9Z)/18:1(11Z)) (rxn35043)
- 1,2-Diacyl-sn-glycerol (1-octadecanoyl,2-(9Z)-octadecenoyl, 18:0/18:1(9Z)) + 1,2-di-(9Z)-octadecenoyl-sn-glycerol 3-phosphate <=> 1-octadec-9-enoyl-sn-glycerol 3-phosphate + Triacylglycerol (18:0/18:1(9Z)/18:1(9Z)) (rxn35047)
- 1,2-Diacyl-sn-glycerol (1,2-di-(11Z)-octadecenoyl, 18:1(11Z)/18:1(11Z)) + 1-(9Z)-octadecenoyl,2-hexadecanoyl-sn-glycerol 3-phosphate <=> 1-octadec-9-enoyl-sn-glycerol 3-phosphate + Triacylglycerol (18:1(11Z)/18:1(11Z)/16:0) (rxn35049)
- 1,2-Diacyl-sn-glycerol (1,2-di-(11Z)-octadecenoyl, 18:1(11Z)/18:1(11Z)) + 1-(9Z)-octadecenoyl,2-(11Z)-octadecenoyl-sn-glycerol 3-phosphate <=> 1-octadec-9-enoyl-sn-glycerol 3-phosphate + Triacylglycerol (18:1(11Z)/18:1(11Z)/18:1(11Z)) (rxn35052)
- 1,2-Diacyl-sn-glycerol (1,2-di-(11Z)-octadecenoyl, 18:1(11Z)/18:1(11Z)) + 1,2-di-(9Z)-octadecenoyl-sn-glycerol 3-phosphate <=> 1-octadec-9-enoyl-sn-glycerol 3-phosphate + Triacylglycerol (18:1(11Z)/18:1(11Z)/18:1(9Z)) (rxn35056)
- 1,2-Diacyl-sn-glycerol (1-(11Z)-octadecenoyl,2-(9Z)-octadecenoyl, 18:1(11Z)/18:1(9Z)) + 1-(9Z)-octadecenoyl,2-hexadecanoyl-sn-glycerol 3-phosphate <=> 1-octadec-9-enoyl-sn-glycerol 3-phosphate + Triacylglycerol (18:1(11Z)/18:1(9Z)/16:0) (rxn35058)
- 1,2-Diacyl-sn-glycerol (1-(11Z)-octadecenoyl,2-(9Z)-octadecenoyl, 18:1(11Z)/18:1(9Z)) + 1-(9Z)-octadecenoyl,2-(11Z)-octadecenoyl-sn-glycerol 3-phosphate <=> 1-octadec-9-enoyl-sn-glycerol 3-phosphate + Triacylglycerol (18:1(11Z)/18:1(9Z)/18:1(11Z)) (rxn35061)
- 1,2-Diacyl-sn-glycerol (1-(11Z)-octadecenoyl,2-(9Z)-octadecenoyl, 18:1(11Z)/18:1(9Z)) + 1,2-di-(9Z)-octadecenoyl-sn-glycerol 3-phosphate <=> 1-octadec-9-enoyl-sn-glycerol 3-phosphate + Triacylglycerol (18:1(11Z)/18:1(9Z)/18:1(9Z)) (rxn35065)
- 1,2-Diacyl-sn-glycerol (1-(9Z)-octadecenoyl,2-(11Z)-octadecenoyl, 18:1(9Z)/18:1(11Z)) + 1-(9Z)-octadecenoyl,2-hexadecanoyl-sn-glycerol 3-phosphate <=> 1-octadec-9-enoyl-sn-glycerol 3-phosphate + Triacylglycerol (18:1(9Z)/18:1(11Z)/16:0) (rxn35067)
- 1,2-Diacyl-sn-glycerol (1-(9Z)-octadecenoyl,2-(11Z)-octadecenoyl, 18:1(9Z)/18:1(11Z)) + 1-(9Z)-octadecenoyl,2-(11Z)-octadecenoyl-sn-glycerol 3-phosphate <=> 1-octadec-9-enoyl-sn-glycerol 3-phosphate + Triacylglycerol (18:1(9Z)/18:1(11Z)/18:1(11Z)) (rxn35070)
- 1,2-Diacyl-sn-glycerol (1-(9Z)-octadecenoyl,2-(11Z)-octadecenoyl, 18:1(9Z)/18:1(11Z)) + 1,2-di-(9Z)-octadecenoyl-sn-glycerol 3-phosphate <=> 1-octadec-9-enoyl-sn-glycerol 3-phosphate + Triacylglycerol (18:1(9Z)/18:1(11Z)/18:1(9Z)) (rxn35074)
- 1,2-Diacyl-sn-glycerol (1,2-di-(9Z)-octadecenoyl, 18:1(9Z)/18:1(9Z)) + 1-(9Z)-octadecenoyl,2-hexadecanoyl-sn-glycerol 3-phosphate <=> 1-octadec-9-enoyl-sn-glycerol 3-phosphate + Triacylglycerol (18:1(9Z)/18:1(9Z)/16:0) (rxn35076)
- 1,2-Diacyl-sn-glycerol (1,2-di-(9Z)-octadecenoyl, 18:1(9Z)/18:1(9Z)) + 1-(9Z)-octadecenoyl,2-(11Z)-octadecenoyl-sn-glycerol 3-phosphate <=> 1-octadec-9-enoyl-sn-glycerol 3-phosphate + Triacylglycerol (18:1(9Z)/18:1(9Z)/18:1(11Z)) (rxn35079)
- 1,2-Diacyl-sn-glycerol (1,2-di-(9Z)-octadecenoyl, 18:1(9Z)/18:1(9Z)) + 1,2-di-(9Z)-octadecenoyl-sn-glycerol 3-phosphate <=> 1-octadec-9-enoyl-sn-glycerol 3-phosphate + Triacylglycerol (18:1(9Z)/18:1(9Z)/18:1(9Z)) (rxn35083)
Consumed in:
- Palmitoyl-ACP + 1-octadec-9-enoyl-sn-glycerol 3-phosphate <=> ACP + 1-(9Z)-octadecenoyl,2-hexadecanoyl-sn-glycerol 3-phosphate (rxn34852)
- Hexadecenoyl-ACP + 1-octadec-9-enoyl-sn-glycerol 3-phosphate <=> ACP + 1-(9Z)-octadecenoyl,2-(9Z)-hexadecenoyl-sn-glycerol 3-phosphate (rxn34853)
- cis-octadec-11-enoyl-[acyl-carrier protein] + 1-octadec-9-enoyl-sn-glycerol 3-phosphate <=> ACP + 1-(9Z)-octadecenoyl,2-(11Z)-octadecenoyl-sn-glycerol 3-phosphate (rxn34854)
- 1-octadec-9-enoyl-sn-glycerol 3-phosphate + cis-octadec-9-enoyl-[acyl-carrier protein] ((9Z)-n-C18:1) <=> ACP + 1,2-di-(9Z)-octadecenoyl-sn-glycerol 3-phosphate (rxn34855)
- Palmitoyl-CoA + 1-octadec-9-enoyl-sn-glycerol 3-phosphate <=> CoA + 1-(9Z)-octadecenoyl,2-hexadecanoyl-sn-glycerol 3-phosphate (rxn34862)
- 1-octadec-9-enoyl-sn-glycerol 3-phosphate + (11Z)-octadecenoyl-coa <=> CoA + 1-(9Z)-octadecenoyl,2-(11Z)-octadecenoyl-sn-glycerol 3-phosphate (rxn34863)
- Oleoyl-CoA + 1-octadec-9-enoyl-sn-glycerol 3-phosphate <=> CoA + 1,2-di-(9Z)-octadecenoyl-sn-glycerol 3-phosphate (rxn34864)